Regulatory module: Module M27: 3-phenylpropionate catabolic process
Species: Escherichia coli str. K-12 substr. MG1655
Database: Abasy Atlas
Enriched processes: 3-phenylpropionate catabolic process (GO:0019380, q = 1.7e-09)
Method: natural decomposition of the regulatory network into locally independent modules

Genes:
- hcaB: 2,3-dihydroxy-2,3-dihydrophenylpropionate dehydrogenase
- hcaC: 3-phenylpropionate dioxygenase, predicted ferredoxin subunit
- hcaD: 3-phenylpropionate dioxygenase, predicted ferredoxin reductase subunit
- hcaE: 3-phenylpropionate dioxygenase, α subunit
- hcaF: 3-phenylpropionate dioxygenase, β subunit
- hcaR: HcaR transcriptional dual regulator
